Phloretin
Sus scrofa, Comparative Toxicogenomics Database, MeSH D010693

Phloretin results in increased expression of mRNA:
- SLC2A1 (PMID 12081571)

Phloretin results in increased expression of protein:
- SLC2A1 (PMID 12081571)

Interactions in context:
- Phloretin promotes the reaction [Cyclosporine results in increased expression of SLC2A1 mRNA] (PMID 12081571)
- Phloretin promotes the reaction [Cyclosporine results in increased expression of SLC2A1 protein] (PMID 12081571)
